A KEGG ortholog group

Pathways:
* DNA replication (map03030)
* Homologous recombination (map03440)
* Cell cycle (map04110)
* Cell cycle - yeast (map04111)
* Meiosis - yeast (map04113)

Diseases:
* Lactose intolerance, adult type (H02575)

Functional classification:
* KEGG Orthology (KO) > Brite Hierarchies > Protein families: genetic information processing > DNA replication proteins
* Enzymes > 5. Isomerases > 5.6  Isomerases altering macromolecular conformation > 5.6.2  Enzymes altering nucleic acid conformation > 5.6.2.3  DNA 5'-3' helicase
* DNA replication proteins > Eukaryotic type > DNA Replication Initiation Factors > pre-RC (pre-replication complex)

The ortholog described above: DNA replication licensing factor MCM6
KEGG ortholog K02542
Symbol: MCM6
EC: 5.6.2.3

Genes in model organisms:
* Homo sapiens (human): MCM6
* Mus musculus (house mouse): Mcm6
* Drosophila melanogaster (fruit fly): Mcm6
* Caenorhabditis elegans (nematode): mcm-6
* Saccharomyces cerevisiae (budding yeast): MCM6
* Arabidopsis thaliana (thale cress): MCM6
* Rattus norvegicus (rat): Mcm6
* Danio rerio (zebrafish): mcm6l, mcm6
* Schizosaccharomyces pombe (fission yeast): mcm6
* Oryza sativa japonica (Japanese rice): OsJ_17726

Cross-references:
* COG: COG1241
* GO: 0042555

References:
* Ishimi Y. A DNA helicase activity is associated with an MCM4, -6, and -7 protein complex. J Biol Chem 272:24508-13 (1997) PMID:9305914
